PDGFB: innate immunity interactions
Curated in InnateDB. Organism: Homo sapiens.

PDGFB interacts with A2M (physical association). comigration in non denaturing gel electrophoresis, PMID 9780213
PDGFB interacts with SPARC (physical association). surface plasmon resonance array, PMID 9692901
PDGFB interacts with Sparc (physical association). anti bait coimmunoprecipitation, PMID 1311092; far western blotting, PMID 1311092